Reactions recorded in ECMDB (Escherichia coli K-12 MG1655)

Glucosamine 6-phosphate + Water <=> Fructose 6-phosphate + Ammonia
N1-(5-Phospho-a-D-ribosyl)-5,6-dimethylbenzimidazole + Water => Phosphate + N1-(alpha-D-ribosyl)-5,6-dimethyl-benzimidazole
Farnesyl pyrophosphate + Water + Heme => Heme O + Pyrophosphate
L-Serine <=> Pyruvic acid + Ammonia
Glutathione + Water => Cysteinylglycine + L-Glutamate
4-Phospho-D-erythronate + NAD <=> Hydrogen ion + NADH + 2-Oxo-3-hydroxy-4-phosphobutanoic acid
UDP-Glucose <=> Uridine diphosphategalactose
ADP + Hydrogen ion + Phosphoenolpyruvic acid <=> Adenosine triphosphate + Pyruvic acid
Hydroxypyruvic acid <=> Tartronate semialdehyde
Guanosine triphosphate + 3 Water <=> 2,5-Diamino-6-hydroxy-4-(5-phosphoribosylamino)pyrimidine + Formic acid + 2 Hydrogen ion + Pyrophosphate + 2,5-diamino-6-hydroxy-4-(5-phospho-D-ribosylamino)pyrimidine (R00425; PMID 22102590, 21988831)
(S)-Ureidoglycolic acid + Water <=> Glyoxylic acid + 2 Ammonia + Carbon dioxide
Water + Hypoxanthine + NAD => Hydrogen ion + NADH + Xanthine
Water + NAD <=> Adenosine monophosphate + 2 Hydrogen ion + Nicotinamide ribotide + NMN
Guanine + Phosphoribosyl pyrophosphate => Guanosine monophosphate + Pyrophosphate
2 S-Adenosylmethionine + Coproporphyrin III <=> 2 Carbon dioxide + 2 5'-Deoxyadenosine + 2 L-Methionine + Protoporphyrinogen IX
Acetyl-CoA + Water + Oxalacetic acid <=> Citric acid + Coenzyme A + Hydrogen ion
Succinic acid + FAD <=> FADH2 + Fumaric acid
Succinic acid + FAD <=> FADH2 + Fumaric acid
Succinyl-CoA + Enzyme N6-(dihydrolipoyl)lysine <=> Coenzyme A + [Dihydrolipoyllysine-residue succinyltransferase] S-succinyldihydrolipoyllysine
Adenosine triphosphate + Coenzyme A + Succinic acid <=> ADP + Phosphate + Succinyl-CoA
Water + PA(16:0/16:0) => 1,2-Diacyl-sn-glycerol (didodecanoyl, n-C12:0) + Phosphate (PMID 21988831)
(3R)-3-Hydroxydecanoyl-[acyl-carrier protein] <=> trans-Dec-2-enoyl-[acp] + Water
L-Glutamine + Water <=> L-Glutamate + Ammonia
S-Adenosylmethionine + DNA adenine <=> S-Adenosylhomocysteine + DNA 6-methylaminopurine
S-Adenosylmethioninamine + Putrescine + Ethylenediamine <=> 5'-Methylthioadenosine + Hydrogen ion + Spermidine
D-Erythrose 4-phosphate + Water + Phosphoenolpyruvic acid <=> 2-Dehydro-3-deoxy-D-arabino-heptonate 7-phosphate + Phosphate
Chorismate + L-Glutamine <=> 4-Amino-4-deoxychorismate + L-Glutamate
Ammonia + NAD + 3 NADP + 2 Water <=> Nitrite + NADH + 3 NADPH + 5 Hydrogen ion
Adenosine triphosphate + L-Glutamine + tRNA(Gln) <=> Adenosine monophosphate + Pyrophosphate + Glutaminyl-tRNA
Water + 5,10-Methenyltetrahydrofolate <=> N10-Formyl-THF + Hydrogen ion
5 Hydrogen ion + 3 NADPH + Sulfite <=> 3 Water + Hydrogen sulfide + 3 NADP
Deoxynucleoside triphosphate + DNA <=> Pyrophosphate
5-Methyltetrahydrofolic acid + L-Homocysteine <=> Hydrogen ion + L-Methionine + Tetrahydrofolic acid
Water + Hypoxanthine + NAD => Hydrogen ion + NADH + Xanthine
Adenosine triphosphate + Ribose <=> ADP + Hydrogen ion + D-Ribose-5-phosphate
2 Acetyl-CoA <=> Acetoacetyl-CoA + Coenzyme A
Cyanate + Hydrogen ion + Hydrogen carbonate <=> Carbon dioxide + Carbamic acid
Starch + Phosphate <=> 1,4-alpha-D-glucan + Glucose 1-phosphate
L-Asparagine + Water => Hydrogen ion + L-Aspartic acid + Ammonia
Water + PA(16:0/16:0) => 1,2-Diacyl-sn-glycerol (dihexadec-9-enoyl, n-C16:1) + Phosphate (PMID 21988831)
Glyoxylic acid + Hydrogen ion + NADPH + Glycolate <=> Glycolic acid + NADP
D-Glucose + Ubiquinone-1 <=> Gluconolactone + Ubiquinol-8
CDP-diacylglycerol + Glycerol 3-phosphate <=> Cytidine monophosphate + Phosphatidylglycerophosphate
2 S-Adenosylmethionine + Uroporphyrinogen III => 2 S-Adenosylhomocysteine + Precorrin 2 + Hydrogen ion
Adenosine triphosphate + L-Serine + tRNA(Ser) <=> Adenosine monophosphate + Pyrophosphate + L-Seryl-tRNA(Ser)
Isocitric acid + NADP <=> alpha-Ketoglutarate + Carbon dioxide + NADPH
Isocitric acid <=> Glyoxylic acid + Succinic acid
Ubiquinol-8 + Acceptor <=> Ubiquinone-1 + Reduced acceptor
Ubiquinol-8 + Acceptor <=> Ubiquinone-1 + Reduced acceptor
Ubiquinol-8 + Acceptor <=> Ubiquinone-1 + Reduced acceptor
Ubiquinol-8 + Acceptor <=> Ubiquinone-1 + Reduced acceptor
Ubiquinol-8 + Acceptor <=> Ubiquinone-1 + Reduced acceptor
Dihydroneopterin triphosphate <=> Dyspropterin + Triphosphate
Adenosine triphosphate + L-Phenylalanine + tRNA(Phe) <=> Adenosine monophosphate + L-Phenylalanyl-tRNA(Phe) + Pyrophosphate
Sedoheptulose 7-phosphate + D-Glyceraldehyde 3-phosphate <=> D-Erythrose 4-phosphate + beta-D-Fructose 6-phosphate
FAD + Octanoyl-CoA <=> FADH2 + (2E)-Octenoyl-CoA
alpha-Ketoglutarate + L-Alanine <=> L-Glutamate + Pyruvic acid
Protein N6-(octanoyl)lysine + 2 Sulfur donor + 2 S-Adenosylmethionine <=> Protein N6-(lipoyl)lysine + 2 L-Methionine + 2 5'-Deoxyadenosine
Water + PA(16:0/16:0) => 1,2-Diacyl-sn-glycerol (dihexadecanoyl, n-C16:0) + Phosphate (PMID 21988831)
Trinitrotoluene + 2 NADPH + 2 Hydrogen ion <=> 4-Hydroxylamino-2,6-dinitrotoluene + 2 NADP + Water